EC 1.11.1.11: L-ascorbate peroxidase (BRENDA) (part 1 of 11)
Reaction: 2 L-ascorbate +
Synonyms: Am-pAPX1, APEX2, APOX, APX, APX 1, APX 2, APX1, APX2, APX3, APX4, APX5, APX6, APX7, APx8, ascorbate peroxidase, ascorbate peroxidase 1, ascorbate peroxidase 2, ascorbate peroxidase 3, ascorbate peroxidase 4, ascorbate peroxidase 5, ascorbate peroxidase 6, ascorbate peroxidase 7, ascorbate peroxidase 8, ascorbic acid peroxidase, At1g07890, AtstAPX, cAPX 2, CmstAPX, cytoplasmic ascorbate peroxidase 1, cytosolic ascorbate peroxidase, GhAPX1, glyoxysomal APX, HvAPX1, L-ascorbate peroxidase, L-ascorbic acid peroxidase, L-ascorbic acid-specific peroxidase, LmAPX, OsAPx1, OsAPx2, OsAPx3, OsAPx4, OsAPx5, OsAPx6, OsAPx7, OsAPx8, OsAPXa, OsAPXb, pAPX, Pavirv00022559m, peroxidase, ascorbate, peroxisomal ascorbate peroxidase, PgAPX1, PpAPX, sAPX, stromal APX, stromal ascorbate peroxidase, TaAPX, tAPX, thylakoid-bound ascorbate peroxidase
BRENDA pathways: ascorbate metabolism; non-pathway related
MetaCyc pathways: L-ascorbate degradation II (bacterial, aerobic); L-ascorbate degradation III; ascorbate glutathione cycle; ascorbate recycling (cytosolic); o-diquinones biosynthesis
KEGG pathways: Ascorbate and aldarate metabolism; Glutathione metabolism

Protein:
- Alnus rubra, Arachis hypogaea, Trifolium subterraneum, Vicia faba, Vicia sativa, Vigna unguiculata, Euglena gracilis, Eremosphaera viridis, Triticum aestivum, Zea mays, Pisum sativum, Nicotiana tabacum, Brassica rapa, Raphanus sativus, Chlorella vulgaris, Solanum tuberosum, Galdieria partita, Ricinus communis, Oryza sativa, Leishmania major, Arabidopsis sp., Galdieria sulphuraria, Saccharum officinarum, Riccia fluitans, Saccharomyces cerevisiae, Stylosanthes guianensis, Hordeum vulgare, Leishmania major 5ASKH, Arabidopsis thaliana, Embryophyta, Cyanidioschyzon merolae, Dunaliella salina, Dunaliella salina IR-1 and Gh-U, Pallavicinia lyellii, Glycine max, Panicum virgatum, Argyrolobium roseum, Eutrema salsugineum, Dicranum scoparium, Cucumis metulifer, Gossypium hirsutum, Populus tomentosa, Rhus chinensis, Blastochritidia sp. P57, Crithidia thermophila, Leptomonas seymouri, no activity in Diplonema papillatum, no activity in Euglena longa, no activity in Trypanosoma brucei, Novymonas esmeraldas, Rhynchopus humris, Chlamydomonas reinhardtii [Dalton 1987, Shigeoka 1980a, Shigeoka 1980b, Kelly 1979, Koshiba 1993, Patterson 1994, Durner 1995, Ishikawa 1996, Marquez 1996, Ohya 1997, Kvaratskhelia 1997, Takeda 1998, De Leonardis 2000, Sano 2001, Pandey 2002, Kitajima 2002, Karyotou 2005, Lad 2002, Wada 2003, Tsai 2005, Yadav 2008, Ishikawa 2008, Kitajima 2008b, Chagas 2008, Burritt 2008]
- further papers [Meharenna 2008, Zhou 2009, Xu 2008, Dolai 2009, Dolai 2008, Koussevitzky 2008, Kitajima 2008c, Hirooka 2009, Ishikawa 2010, Haghjou 2009, Sajitha Rajan 2010, Kausar 2012, Kovacs 2013, Keyster 2011, Habib 2013, Li 2016, Onele 2021, Denli 2020, Guo 2020, Li 2021, Ma 2019, Skodova-Sverakova 2020, Kuo 2020]
- Bright-Yellow 2 cells, decrease in enzyme amount and activity upon heat shock leading to programmed cell death; Nicotiana tabacum [Vacca 2004]
- L. corm; Crocus sativus [Ghamsari 2004]
- Mill. cv. Lichun; Solanum lycopersicum [Liu 2008]
- Solanum pennellii acc. Atico; Solanum pennellii [Najami 2008]
- UniProt ID P82281; no activity in Arabidopsis thaliana isozyme AtAPX4 [Wu 2019]
- alfalfa; Medicago sativa [Dalton 1987]
- cultivated beet varieties, Huzar and Janosik, and their wild salt-tolerant relative Beta vulgaris ssp. maritima; Beta vulgaris [Dunajska-Ordak 2013]
- cv. Jinnanshiqin; Apium graveolens [Liu 2019]
- cv. Puget; Pisum sativum [Gomez 2004]
- eight types of APx have been desribed in Oryza sativa, two cytosolic, OsAPx1 and OsAPx2, two putative peroxisomal, OsAPx3 and OsAPx4, and four chloroplastic isoforms OsAPx5, OsAPx6, OsAPx7 and OsAPx8; Oryza sativa [Hong 2008]
- growth at 14°C, decrease in membrane-bound enzyme activity, increase in total chlorophyll, growth at 22°C, increase in membrane-bound enzyme activity, and decrease in total chlorophyll. Before flowering, significantly negative correlation of membrane-bound enzyme with flowering time. Soluble enzyme shows irregular pattern of growth; Arabidopsis thaliana [Lokhande 2003]
- isoforms APX 1, APX 2; Oryza sativa [Sharma 2004]
- larvae; Helicoverpa zea [Mathews 1997]
- low activity; Lupinus albus [Dalton 1987]
- overexpression of thylakoidal isozyme; Arabidopsis thaliana [Murgia 2004]
- pea; Pisum sativum [Kelly 1979, Mandelman 1998, Lloyd Raven 2001]
- pea; cv Alaska and cv Austrian winter; Pisum sativum [Dalton 1987]
- pea; var. Kleine Rheinlaenderin; Pisum sativum [Gerbling 1984]
- recombinant; Glycine max [Efimov 2007]
- recombinant enzyme; Pisum sativum [Metcalfe 2004]
- soybean; Glycine max [Dalton 1987, Dalton 1996, Caldwell 1998, Jones 1998, Moon 2002]
- spinach; Spinacia oleracea [Kelly 1979, Nakano 1987]
- tea; Camellia sinensis [Kvaratskhelia 1997]
- the Musa paradisiaca plant is cut from the campus of IIT Delhi, India; Musa x paradisiaca [Yadav 2019]
- three isozymes; Triticum aestivum [Danna 2003]
- var. IR31785 and var. Suakoko8, obtained from AfricaRice, Benin; Oryza sativa [Hartmann 2019]
- variant Opera 8277; Populus simonii x Populus pyramidalis [Hu 2009]
- wild type plants and plants overexpressing heat shock transcription factor 3, following heat stress, enzyme activity in wild type increased due to induction of a thermostable isoform probably identical with APX2, in transgenic plants, the thermostable isoform was detectable at normal temperature and persisted after severe heat stress at 44°C; Arabidopsis thaliana [Panchuk 2002]
- A0A089H0K2 (Musa AB Group); Musa acuminata [Xiao 2021]
- A0A220QKC7, A0A220QKD0 (A0A220QKC7: isoform Apx2; A0A220QKD0: isoform Apx1); Panax ginseng [Sukweenadhi 2017]
- A0A2K1Z156, A0A2K2AW57, A0A2K2BFE0, A0A3N7F4X7, A9P9X7, POPTR_006G254500 (B9HAE4), POPTR_009G134100 (B9HR68), POPTR_005G112200 (B9MXE8), POPTR_006G132501v4 (U5GAF3) (11 isozymes; A0A2K1Z156: 11 isozymes; A0A2K2AW57: 11 isozymes; A0A2K2BFE0: 11 isozymes; A0A3N7F4X7: 11 isozymes; A9P9X7: 11 isozymes; POPTR_006G254500 (B9HAE4): 11 isozymes; POPTR_009G134100 (B9HR68): 11 isozymes; POPTR_005G112200 (B9MXE8): 11 isozymes; POPTR_006G132501v4 (U5GAF3): 11 isozymes); Populus trichocarpa [Wu 2019]
- A0A6G6C2F0; Camellia sinensis [Li 2020]
- A4ZYP9; Cenchrus americanus [Reddy 2009]
- APX (C9K1X1); Cyanidioschyzon merolae [Hitomi 2020]
- APx (H6V7N3); Leishmania donovani [Kumar 2014]
- apx (O23983), Q945R5; Hordeum vulgare [Bonsager 2010]
- APX (Q42941); Nicotiana tabacum [de Pinto 2013]
- APX (Q8I1N3); Trypanosoma cruzi [Wilkinson 2002, Ishikawa 2008, Hugo 2017]
- apx (Q8LP26); Euglena gracilis [Ishikawa 2008, Skodova-Sverakova 2020]
- APX (U5RZT9); Populus tomentosa [Cao 2017]
- APX (W8E036); Jatropha curcas [Chen 2015a]
- Apx-1 (D3GC00); Jatropha curcas [Zhang 2015]
- APX1 (A7KIX5) (L. cv. Xuzhou 142); Gossypium hirsutum [Li 2007]
- APX1 (A7KIX5), cAPX2 (C6ZDA9), sAPX (C6ZDB0), gAPX (Q39780); Gossypium hirsutum [Qin 2008]
- apx1 (F8V327); Eleusine coracana [Bhatt 2013]
- APX1 (P48534); Pisum sativum [Turner 2018]
- APX1 (Q05431); Arabidopsis thaliana, Arabidopsis thaliana Col-0 [Maruta 2012, Zhang 2015, Kaur 2021]
- APX1 (Q05431), APX2 (Q1PER6), APX3 (Q42564), APXS (Q42592), APXT (Q42593), APX5 (Q7XZP5), APX6 (Q8GY91) (APX1 (Q05431): 8 isozymes; APX2 (Q1PER6): 8 isozymes; APX3 (Q42564): 8 isozymes; APXS (Q42592): 8 isozymes; APXT (Q42593): 8 isozymes; APX5 (Q7XZP5): 8 isozymes; APX6 (Q8GY91): 8 isozymes); Arabidopsis thaliana [Wu 2019]
- APX1 (Q10N21); Oryza sativa Japonica Group [Singh 2014]
- APX1 (Q10N21), APX2 (Q9FE01); Oryza sativa [Lu 2007b]
- apx1 (Q43758); Glycine max [Pipirou 2007, Badyal 2008]
- apx1 (Q43758) (apx1 (Q43758): expression in Escherichia coli); Glycine max [Sharp 2003]
- apx1 (Q76LA8) (cultivar Enrei); Glycine max [Shi 2008]
- apx2 (Q76LA6); Glycine max [Hwang 2016, Chen 2015b]
- APX2 (Q9FE01); Oryza sativa Japonica Group [Zhang 2013]
- APX5 (P0C0L0), APX6 (P0C0L1), APX3 (Q0JEQ2), APX1 (Q10N21), APX8 (Q69SV0), APX4 (Q6ZJJ1), APX7 (Q7XJ02), APX2 (Q9FE01); Oryza sativa Japonica Group [Wu 2019]
- APX5 (P0C0L0), APX6 (P0C0L1), APX3 (Q0JEQ2), APX1 (Q10N21), APX8 (Q69SV0), APX4 (Q6ZJJ1), APX7 (Q7XJ02), APX2 (Q9FE01) (APX5 (P0C0L0): cv. Huaidao 8; APX6 (P0C0L1): cv. Huaidao 8; APX3 (Q0JEQ2): cv. Huaidao 8; APX1 (Q10N21): cv. Huaidao 8; APX8 (Q69SV0): cv. Huaidao 8; APX4 (Q6ZJJ1): cv. Huaidao 8; APX7 (Q7XJ02): cv. Huaidao 8; APX2 (Q9FE01): cv. Huaidao 8); Oryza sativa Japonica Group [Ma 2021]
- APX5 (P0C0L0), APX6 (P0C0L1), APX3 (Q0JEQ2), APX1 (Q10N21), APX8 (Q69SV0), APX4 (Q6ZJJ1), APX7 (Q7XJ02), APX2 (Q9FE01) (APX5 (P0C0L0): cv. Taichung Native 1; APX6 (P0C0L1): cv. Taichung Native 1; APX3 (Q0JEQ2): cv. Taichung Native 1; APX1 (Q10N21): cytosol; cv. Taichung Native 1; APX8 (Q69SV0): chloroplast; cv. Taichung Native 1; APX4 (Q6ZJJ1): cv. Taichung Native 1; APX7 (Q7XJ02): cv. Taichung Native 1; APX2 (Q9FE01): cytosol; cv. Taichung Native 1); Oryza sativa [Hong 2007]
- APX6 (Q3SC88); Solanum lycopersicum [Tripathi 2016]
- APX6 (Q8GY91); Arabidopsis thaliana [Chen 2021]
- APXS (Q42592), APXT (Q42593); Arabidopsis thaliana [Kameoka 2021]
- APXS (Q42592), APXT (Q42593) (APXS (Q42592): ecotype Columbia; APXT (Q42593): ecotype Columbia); Arabidopsis thaliana [Kangasjaervi 2008]
- C5IUM6 (cytoplasmic male sterility line); Brassica napus [Liu 2010]
- CHLRE_09g401886v5 (A0A2K3DF40), CHLRE_06g285150v5 (A0A2K3DPX4), apx1 (O49822) (4 isozymes; CHLRE_09g401886v5 (A0A2K3DF40): 4 isozymes; CHLRE_06g285150v5 (A0A2K3DPX4): 4 isozymes; apx1 (O49822): 4 isozymes); Chlamydomonas reinhardtii [Wu 2019]
- J7EIR8; Citrus limon [Dai 2012]
- LOC112273527 (A0A2K1ITN5), LOC112294750 (A0A2K1J327), LOC112273052 (A0A2K1L9S9), LOC112285230 (A9U1S4), Q8GU36 (LOC112273527 (A0A2K1ITN5): 5 isozymes; LOC112294750 (A0A2K1J327): 5 isozymes; LOC112273052 (A0A2K1L9S9): 5 isozymes; LOC112285230 (A9U1S4): 5 isozymes; Q8GU36: 5 isozymes); Physcomitrium patens [Wu 2019]
- pAPX1 (A7LIY1); Avicennia marina [Kavitha 2008]
- Q09Y74, Q09Y76, Q09Y77, Q09Y78, APX2 (Q3I5C3), APX1 (Q3I5C4), APX6 (Q3SC88) (Q09Y74: fragment; cv. M82; Q09Y76: fragment; cv. M82; Q09Y77: cv. M82; Q09Y78: fragment; cv. M82; APX2 (Q3I5C3): cv. M82; APX1 (Q3I5C4): Solanum lycopersicum cv. M82; APX6 (Q3SC88): fragment; cv. M82); Solanum lycopersicum [Najami 2008]
- Q4Q3K2; Leishmania major [Ishikawa 2008]
- Q5S1V5; Populus tomentosa [Lu 2007a, Li 2009]

References:
[Dalton 1987] Dalton, D.A.; Hanus, F.J.; Russell, S.A.; Evans, H.J. Purification, properties, and distribution of ascorbate peroxidase in legume root nodules (1987), Plant Physiol., 83, 789-794.
[Gerbling 1984] Gerbling, K.P.; Kelly, G.J.; Fischer, K.H.; Latzko, E. Partial purification an properties of soluble ascorbate peroxidases from pea leaves (1984), J. Plant Physiol., 115, 59-67.
[Shigeoka 1980a] Shigeoka, S.; Nakano, Y.; Kitaoka, S. Metabolism of hydrogen peroxide in Euglena gracilis Z by L-ascorbic acid peroxidase (1980), Biochem. J., 186, 377-380.
[Shigeoka 1980b] Shigeoka, S.; Nahana, Y.; Kitaoka, S. Purification and some properties of L-ascorbic-acid-specific peroxidase in Euglena gracilis Z (1980), Arch. Biochem. Biophys., 201, 121-127.
[Kelly 1979] Kelly, G.J.; Latzko, E. Soluble ascorbate peroxidase (1979), Naturwissenschaften, 66, 67-68.
[Nakano 1987] Nakano, Y.; Asada, K. Purification of ascorbate peroxidase in spinach chloroplasts; its inactivation in ascorbate-depleted medium and reactivation by monodehydroascorbate radical (1987), Plant Cell Physiol., 28, 131-140.
[Koshiba 1993] Koshiba, T. Cytosolic ascorbate peroxidase in seedlings and leaves of maize (Zea mays) (1993), Plant Cell Physiol., 34, 713-721.
[Patterson 1994] Patterson, W.R.; Poulos, T.L. Characterization and Crystallization of Recombinant Pea Cytosolic Ascorbate Peroxidase (1994), J. Biol. Chem., 269, 17020-17024.
[Durner 1995] Durner, J.; Klessig, D.F. Inhibition of ascorbate peroxidase by salicylic acid and 2,6-dichloroisonicotinic acid, two inducers of plant defense responses (1995), Proc. Natl. Acad. Sci. USA, 92, 11312-11316.
[Dalton 1996] Dalton, D.A.; Diaz del Castillo, L.; Kahn, M.L.; Joyner, S.L.; Chatfield, J.M. Heterologous expression and characterization of soybean cytosolic ascorbate peroxidase (1996), Arch. Biochem. Biophys., 328, 1-8.
[Ishikawa 1996] Ishikawa, T.; Takeda, T.; Shigeoka, S. Purification and characterization of cytosolic ascorbate peroxidase from komatsuna (Brassica rapa) (1996), Plant Sci., 120, 11-18.
[Marquez 1996] Marquez, L.A.; Quitoriano, M.; Zilinskas, B.A.; Dunford, H.B. Kinetic and spectral properties of pea cytosolic ascorbate peroxidase (1996), FEBS Lett., 389, 153-156.
[Mathews 1997] Mathews, M.C.; Summers, C.B.; Felton, G.W. Ascorbate peroxidase: a novel antioxidant enzyme in insects (1997), Arch. Insect Biochem. Physiol., 34, 57-68.
[Ohya 1997] Ohya, T.; Morimura, Y.; Saji, H.; Mihara, T.; Ikawa, T. Purification and characterization of ascorbate peroxidase in roots of Japanese radish (1997), Plant Sci., 125, 137-145.
[Caldwell 1998] Caldwell, C.R.; Turano, F.J.; McMahon, M.B. Identification of two cytosolic ascorbate peroxidase cDNAs from soybean leaves and characterization of their products by functional expression in E. coli (1998), Planta, 204, 120-126.
[Kvaratskhelia 1997] Kvaratskhelia, M.; George, S.J.; Thorneley, R.N. Salicylic acid is a reducing substrate and not an effective inhibitor of ascorbate peroxidase (1997), J. Biol. Chem., 272, 20998-21001.
[Takeda 1998] Takeda, T.; Yoshimura, K.; Ishikawa, T.; Shigeoka, S. Purification and characterization of ascorbate peroxidase in Chlorella vulgaris (1998), Biochimie, 80, 295-301.
[Jones 1998] Jones, D.K.; Dalton, D.A.; Rosell, F.I.; Raven, E.L. Class I heme peroxidases: characterization of soybean ascorbate peroxidase (1998), Arch. Biochem. Biophys., 360, 173-178.
[Mandelman 1998] Mandelman, D.; Jamal, J.; Poulos, T.L. Identification of two electron-transfer sites in ascorbate peroxidase using chemical modification, enzyme kinetics, and crystallography (1998), Biochemistry, 37, 17610-17617.
[De Leonardis 2000] De Leonardis, S.; Dipierro, N.; Dipierro, S. Purification and characterization of an ascorbate peroxidase from potato tuber mitochondria (2000), Plant Physiol. Biochem., 38, 773-779.
[Sano 2001] Sano, S.; Ueda, M.; Kitajima, S.; Takeda, T.; Shigeoka, S.; Kurano, N.; Miyachi, S.; Miyake, C.; Yokota, A. Characterization of ascorbate peroxidases from unicellular red alga Galdieria partita (2001), Plant Cell Physiol., 42, 433-440.
[Lloyd Raven 2001] Lloyd Raven, E.; Celik, A.; Cullis, P.M.; Sangar, R.; Sutcliffe, M.J. Engineering the active site of ascorbate peroxidase (2001), Biochem. Soc. Trans., 29, 105-111.
[Moon 2002] Moon, H.; Baek, D.; Lee, B.; Prasad, D.T.; Lee, S.Y.; Cho, M.J.; Lim, C.O.; Choi, M.S.; Bahk, J.; Kim, M.O.; Hong, J.C.; Yun, D.J. Soybean ascorbate peroxidase suppresses Bax-induced apoptosis in yeast by inhibiting oxygen radical generation (2002), Biochem. Biophys. Res. Commun., 290, 457-462.
[Pandey 2002] Pandey, N.; Singh, A.K.; Pathak, G.C.; Sharma, C.P. Effect of zinc on antioxidant response in maize (Zea mays L.) leaves (2002), Indian J. Exp. Biol., 40, 954-956.
[Wilkinson 2002] Wilkinson, S.R.; Obado, S.O.; Mauricio, I.L.; Kelly, J.M. Trypanosoma cruzi expresses a plant-like ascorbate-dependent hemoperoxidase localized to the endoplasmic reticulum (2002), Proc. Natl. Acad. Sci. USA, 99, 13453-13458.
[Kitajima 2002] Kitajima, S.; Ueda, M.; Sano, S.; Miyake, C.; Kohchi, T.; Tomizawa, K.; Shigeoka, S.; Yokota, A. Stable form of ascorbate peroxidase from the red alga Galdieria partita similar to both chloroplastic and cytosolic isoforms of higher plants (2002), Biosci. Biotechnol. Biochem., 66, 2367-2375.
[Ghamsari 2004] Ghamsari, L.; Keyhani, E. The distinctive features of ascorbate peroxidase in dormant Crocus sativus L. corm (2004), Acta Hortic., 650, 119-125.
[Karyotou 2005] Karyotou, K.; Donaldson, R.P. Ascorbate peroxidase, a scavenger of hydrogen peroxide in glyoxysomal membranes (2005), Arch. Biochem. Biophys., 434, 248-257.
[Lad 2002] Lad, L.; Mewies, M.; Basran, J.; Scrutton, N.S.; Raven, E.L. Role of histidine 42 in ascorbate peroxidase. Kinetic analysis of the H42A and H42E variants (2002), Eur. J. Biochem., 269, 3182-3192.
[Metcalfe 2004] Metcalfe, C.L.; Ott, M.; Patel, N.; Singh, K.; Mistry, S.C.; Goff, H.M.; Raven, E.L. Autocatalytic formation of green heme: evidence for H2O2-dependent formation of a covalent methionine-heme linkage in ascorbate peroxidase (2004), J. Am. Chem. Soc., 126, 16242-16248.
[Wada 2003] Wada, K.; Tada, T.; Nakamura, Y.; Ishikawa, T.; Yabuta, Y.; Yoshimura, K.; Shigeoka, S.; Nishimura, K. Crystal structure of chloroplastic ascorbate peroxidase from tobacco plants and structural insights into its instability (2003), J. Biochem., 134, 239-244.
[Gomez 2004] Gomez, J.M.; Jimenez, A.; Olmos, E.; Sevilla, F. Location and effects of long-term NaCl stress on superoxide dismutase and ascorbate peroxidase isoenzymes of pea (Pisum sativum cv. Puget) chloroplasts (2004), J. Exp. Bot., 55, 119-130.
[Lokhande 2003] Lokhande, S.D.; Ogawa, K.; Tanaka, A.; Hara, T. Effect of temperature on ascorbate peroxidase activity and flowering of Arabidopsis thaliana ecotypes under different light conditions (2003), J. Plant Physiol., 160, 57-64.
[Tsai 2005] Tsai, Y.C.; Hong, C.Y.; Liu, L.F.; Kao, C.H. Expression of ascorbate peroxidase and glutathione reductase in roots of rice seedlings in response to NaCl and H2O2 (2005), J. Plant Physiol., 162, 291-299.
[Sharp 2003] Sharp, K.H.; Mewies, M.; Moody, P.C.; Raven, E.L. Crystal structure of the ascorbate peroxidase-ascorbate complex (2003), Nat. Struct. Biol., 10, 303-307.
[Murgia 2004] Murgia, I.; Tarantino, D.; Vannini, C.; Bracale, M.; Carravieri, S.; Soave, C. Arabidopsis thaliana plants overexpressing thylakoidal ascorbate peroxidase show increased resistance to Paraquat-induced photooxidative stress and to nitric oxide-induced cell death (2004), Plant J., 38, 940-953.
[Panchuk 2002] Panchuk, II; Volkov, R.A.; Schoffl, F. Heat stress- and heat shock transcription factor-dependent expression and activity of ascorbate peroxidase in Arabidopsis (2002), Plant Physiol., 129, 838-853.
[Danna 2003] Danna, C.H.; Bartoli, C.G.; Sacco, F.; Ingala, L.R.; Santa-Maria, G.E.; Guiamet, J.J.; Ugalde, R.A. Thylakoid-bound ascorbate peroxidase mutant exhibits impaired electron transport and photosynthetic activity (2003), Plant Physiol., 132, 2116-2125.
[Vacca 2004] Vacca, R.A.; de Pinto, M.C.; Valenti, D.; Passarella, S.; Marra, E.; De Gara, L. Production of reactive oxygen species, alteration of cytosolic ascorbate peroxidase, and impairment of mitochondrial metabolism are early events in heat shock-induced programmed cell death in tobacco Bright-Yellow 2 cells (2004), Plant Physiol., 134, 1100-1112.
[Sharma 2004] Sharma, P.; Dubey, R.S. Ascorbate peroxidase from rice seedlings: properties of enzyme isoforms, effects of stresses and protective roles of osmolytes (2004), Plant Sci., 167, 541-550.
[Kangasjaervi 2008] Kangasjaervi, S.; Lepistoe, A.; Haennikaeinen, K.; Piippo, M.; Luomala, E.M.; Aro, E.M.; Rintamaeki, E. Diverse roles for chloroplast stromal and thylakoid-bound ascorbate peroxidases in plant stress responses (2008), Biochem. J., 412, 275-285.
[Pipirou 2007] Pipirou, Z.; Bottrill, A.R.; Metcalfe, C.M.; Mistry, S.C.; Badyal, S.K.; Rawlings, B.J.; Raven, E.L. Autocatalytic formation of a covalent link between tryptophan 41 and the heme in ascorbate peroxidase (2007), Biochemistry, 46, 2174-2180.
[Efimov 2007] Efimov, I.; Papadopoulou, N.D.; McLean, K.J.; Badyal, S.K.; Macdonald, I.K.; Munro, A.W.; Moody, P.C.; Raven, E.L. The redox properties of ascorbate peroxidase (2007), Biochemistry, 46, 8017-8023.
[Yadav 2008] Yadav, R.K.; Dolai, S.; Pal, S.; Adak, S. Role of tryptophan-208 residue in cytochrome c oxidation by ascorbate peroxidase from Leishmania major-kinetic studies on Trp208Phe mutant and wild type enzyme (2008), Biochim. Biophys. Acta, 1784, 863-871.
[Ishikawa 2008] Ishikawa, T.; Shigeoka, S. Recent advances in ascorbate biosynthesis and the physiological significance of ascorbate peroxidase in photosynthesizing organisms (2008), Biosci. Biotechnol. Biochem., 72, 1143-1154.
[Kitajima 2008b] Kitajima, S.; Kurioka, M.; Yoshimoto, T.; Shindo, M.; Kanaori, K.; Tajima, K.; Oda, K. A cysteine residue near the propionate side chain of heme is the radical site in ascorbate peroxidase (2008), FEBS J., 275, 470-480.
[Hong 2007] Hong, C.Y.; Hsu, Y.T.; Tsai, Y.C.; Kao, C.H. Expression of ascorbate peroxidase 8 in roots of rice (Oryza sativa L.) seedlings in response to NaCl (2007), J. Exp. Bot., 58, 3273-3283.
[Liu 2008] Liu, K.; Shen, L.; Wang, J.; Sheng, J. Rapid inactivation of chloroplastic ascorbate peroxidase is responsible for oxidative modification to Rubisco in tomato (Lycopersicon esculentum) under cadmium stress (2008), J. Integr. Plant Biol., 50, 415-426.
[Lu 2007a] Lu, H.; Han, R.L.; Jiang, X.N. Heterologous expression and characterization of a proxidomal ascorbate peroxidase from Populus tomentosa (2007), Mol. Biol. Rep., 36, 21-27.
[Li 2007] Li, H.B.; Qin, Y.M.; Pang, Y.; Song, W.Q.; Mei, W.Q.; Zhu, Y.X. A cotton ascorbate peroxidase is involved in hydrogen peroxide homeostasis during fibre cell development (2007), New Phytol., 175, 462-471.
[Chagas 2008] Chagas, R.M.; Silveira, J.A.; Ribeiro, R.V.; Vitorello, V.A.; Carrer, H. Photochemical damage and comparative performance of superoxide dismutase and ascorbate peroxidase in sugarcane leaves exposed to paraquat-induced oxidative stress (2008), Pestic. Biochem. Physiol., 90, 181-188.
[Shi 2008] Shi, F.; Yamamoto, R.; Shimamura, S.; Hiraga, S.; Nakayama, N.; Nakamura, T.; Yukawa, K.; Hachinohe, M.; Matsumoto, H.; Komatsu, S. Cytosolic ascorbate peroxidase 2 (cAPX 2) is involved in the soybean response to flooding (2008), Phytochemistry, 69, 1295-1303.
[Lu 2007b] Lu, Z.; Liu, D.; Liu, S. Two rice cytosolic ascorbate peroxidases differentially improve salt tolerance in transgenic Arabidopsis (2007), Plant Cell Rep., 26, 1909-1917.
[Kavitha 2008] Kavitha, K.; Venkataraman, G.; Parida, A. An oxidative and salinity stress induced peroxisomal ascorbate peroxidase from Avicennia marina: Molecular and functional characterization (2008), Plant Physiol. Biochem., 46, 794-804.
[Burritt 2008] Burritt, D.J. The polycyclic aromatic hydrocarbon phenanthrene causes oxidative stress and alters polyamine metabolism in the aquatic liverwort Riccia fluitans L (2008), Plant Cell Environ., 31, 1416-1431.
[Meharenna 2008] Meharenna, Y.T.; Oertel, P.; Bhaskar, B.; Poulos, T.L. Engineering ascorbate peroxidase activity into cytochrome c peroxidase (2008), Biochemistry, 47, 10324-10332.
[Badyal 2008] Badyal, S.K.; Metcalfe, C.L.; Basran, J.; Efimov, I.; Moody, P.C.; Raven, E.L. Iron oxidation state modulates active site structure in a heme peroxidase (2008), Biochemistry, 47, 4403-4409.
[Zhou 2009] Zhou, B.; Guo, Z. Calcium is involved in the abscisic acid-induced ascorbate peroxidase, superoxide dismutase and chilling resistance in Stylosanthes guianensis (2009), Biol. Plant., 53, 63-68.
[Xu 2008] Xu, W.; Shi, W.; Liu, F.; Ueda, A.; Takabe, T. Enhanced zinc and cadmium tolerance and accumulation in transgenic Arabidopsis plants constitutively overexpressing a barley gene (HvAPX1) that encodes a peroxisomal ascorbate peroxidase (2008), Botany, 86, 567-575.
[Dolai 2009] Dolai, S.; Yadav, R.K.; Pal, S.; Adak, S. Overexpression of mitochondrial Leishmania major ascorbate peroxidase shows enhanced tolerance to oxidative stress-induced programmed cell death and protein damage (2009), Eukaryot. Cell, 8, 1721-1731.
[Dolai 2008] Dolai, S.; Yadav, R.K.; Pal, S.; Adak, S. Leishmania major ascorbate peroxidase overexpression protects cells against reactive oxygen species-mediated cardiolipin oxidation (2008), Free Radic. Biol. Med., 45, 1520-1529.
[Koussevitzky 2008] Koussevitzky, S.; Suzuki, N.; Huntington, S.; Armijo, L.; Sha, W.; Cortes, D.; Shulaev, V.; Mittler, R. Ascorbate peroxidase 1 plays a key role in the response of Arabidopsis thaliana to stress combination (2008), J. Biol. Chem., 283, 34197-34203.
[Reddy 2009] Reddy, R.A.; Kumar, B.; Reddy, P.S.; Mishra, R.N.; Mahanty, S.; Kaul, T.; Nair, S.; Sopory, S.K.; Reddy, M.K. Molecular cloning and characterization of genes encoding Pennisetum glaucum ascorbate peroxidase and heat-shock factor: interlinking oxidative and heat-stress responses (2009), J. Plant Physiol., 166, 1646-1659.
[Najami 2008] Najami, N.; Janda, T.; Barriah, W.; Kayam, G.; Tal, M.; Guy, M.; Volokita, M. Ascorbate peroxidase gene family in tomato: Its identification and characterization (2008), Mol. Genet. Genomics, 279, 171-182.
[Kitajima 2008c] Kitajima, S. Hydrogen peroxide-mediated inactivation of two chloroplastic peroxidases, ascorbate peroxidase and 2-cys peroxiredoxin (2008), Photochem. Photobiol., 84, 1404-1409.
[Li 2009] Li, Y.; Hai, R.; Du, X.; Jiang, X.; Lu, H. Over-expression of a Populus peroxisomal ascorbate peroxidase (PpAPX) gene in tobacco plants enhances stress tolerance (2009), Plant Breed., 128, 404-410.
[Hirooka 2009] Hirooka, S.; Misumi, O.; Yoshida, M.; Mori, T.; Nishida, K.; Yagisawa, F.; Yoshida, Y.; Fujiwara, T.; Kuroiwa, H.; Kuroiwa, T. Expression of the Cyanidioschyzon merolae stromal ascorbate peroxidase in Arabidopsis thaliana enhances thermotolerance (2009), Plant Cell Rep., 28, 1881-1893.
[Qin 2008] Qin, Y.M.; Hu, C.Y.; Zhu, Y.X. The ascorbate peroxidase regulated by H(2)O(2) and ethylene is involved in cotton fiber cell elongation by modulating ROS homeostasis (2008), Plant Signal. Behav., 3, 194-196.
[Hong 2008] Hong, C.Y.; Kao, C.H. NaCl-induced expression of ascorbate peroxidase 8 in roots of rice (Oryza sativa L.) seedlings is not associated with osmotic component (2008), Plant Signal. Behav., 3, 199-201.
[Hu 2009] Hu, Z.; Shen, Y.; Shen, F.; Su, X. Effects of feeding Clostera anachoreta on hydrogen peroxide accumulation and activities of peroxidase, catalase, and ascorbate peroxidase in Populus simonii × P. pyramidalis Opera 8277 leaves (2009), Acta Physiol. Plant., 2009, 1-8.
[Liu 2010] Liu, Z.; Yue, Y.; Xiang, J.; Wang, J.; Wu, J.; Li, X.; Yang, Y. Isolation of an ascorbate peroxidase in Brassica napus and analysis of its specific interaction with ATP6 (2010), Afr. J. Biotechnol., 9, 2050-2055.
[Ishikawa 2010] Ishikawa, T.; Tajima, N.; Nishikawa, H.; Gao, Y.; Rapolu, M.; Shibata, H.; Sawa, Y.; Shigeoka, S. Euglena gracilis ascorbate peroxidase forms an intramolecular dimeric structure: its unique molecular characterization (2010), Biochem. J., 426, 125-134.
[Haghjou 2009] Haghjou, M.M.; Shariati, M.; Smirnoff, N. The effect of acute high light and low temperature stresses on the ascorbate-glutathione cycle and superoxide dismutase activity in two Dunaliella salina strains (2009), Physiol. Plant., 135, 272-280.
[Bonsager 2010] Bonsager, B.C.; Shahpiri, A.; Finnie, C.; Svensson, B. Proteomic and activity profiles of ascorbate-glutathione cycle enzymes in germinating barley embryo (2010), Phytochemistry, 71, 1650-1656.
[Sajitha Rajan 2010] Sajitha Rajan, S.; Murugan, K. Purification and kinetic characterization of the liverwort Pallavicinia lyelli (Hook.) S. Gray. cytosolic ascorbate peroxidase (2010), Plant Physiol. Biochem., 48, 758-763.
[Maruta 2012] Maruta, T.; Inoue, T.; Noshi, M.; Tamoi, M.; Yabuta, Y.; Yoshimura, K.; Ishikawa, T.; Shigeoka, S. Cytosolic ascorbate peroxidase 1 protects organelles against oxidative stress by wounding- and jasmonate-induced H2O2 in Arabidopsis plants (2012), Biochim. Biophys. Acta, 1820, 1901-1907.
[Dai 2012] Dai, Y.; Huang, C.; Wen, L.; Sheu, D.; Lin, C. Lemon ascorbate peroxidase: cDNA cloning and biochemical characterization (2012), Bot. Stud., 53, 9-17.
[Kausar 2012] Kausar, R.; Hossain, Z.; Makino, T.; Komatsu, S. Characterization of ascorbate peroxidase in soybean under flooding and drought stresses (2012), Mol. Biol. Rep., 39, 10573-10579.
[Bhatt 2013] Bhatt, D.; Saxena, S.C.; Jain, S.; Dobriyal, A.K.; Majee, M.; Arora, S. Cloning, expression and functional validation of drought inducible ascorbate peroxidase (Ec-apx1) from Eleusine coracana (2013), Mol. Biol. Rep., 40, 1155-1165.
[Kovacs 2013] Kovacs, F.A.; Sarath, G.; Woodworth, K.; Twigg, P.; Tobias, C.M. Abolishing activity against ascorbate in a cytosolic ascorbate peroxidase from switchgrass (2013), Phytochemistry, 94, 45-52.
[Dunajska-Ordak 2013] Dunajska-Ordak, K.; Skorupa-Klaput, M.; Kurnik, K.; Tretyn, A.; Tyburski, J. Cloning and expression analysis of a gene encoding for ascorbate peroxidase and responsive to salt stress in beet (Beta vulgaris) (2013), Plant Mol. Biol. Rep., 32, 162-175.
[Keyster 2011] Keyster, M.; Klein, A.; Egbichi, I.; Jacobs, A.; Ludidi, N. Nitric oxide increases the enzymatic activity of three ascorbate peroxidase isoforms in soybean root nodules (2011), Plant Signal. Behav., 6, 38-43.
[Kumar 2014] Kumar, A.; Das, S.; Purkait, B.; Sardar, A.H.; Ghosh, A.K.; Dikhit, M.R.; Abhishek, K.; Das, P. Ascorbate peroxidase, a key molecule regulating amphotericin B resistance in clinical isolates of Leishmania donovani (2014), Antimicrob. Agents Chemother., 58, 6172-6184 .
[Habib 2013] Habib, D.; Chaudhary, M.F.; Zia, M. The study of ascorbate peroxidase, catalase and peroxidase during in vitro regeneration of Argyrolobium roseum (2013), Appl. Biochem. Biotechnol., 172, 1070-1084 .
[Hwang 2016] Hwang, J.; Espenshade, P.J. Proximity-dependent biotin labelling in yeast using the engineered ascorbate peroxidase APEX2 (2016), Biochem. J., 473, 2463-2469 .
[Tripathi 2016] Tripathi, K.; Pandey, S.; Malik, M.; Sathelly, K.; Kaul, T. Molecular model of thylakoid membrane bound (SlAPX6) ascorbate peroxidase from Solanum lycopersicum (2016), Bioinformation, 12, 44-47 .
[Singh 2014] Singh, I.; Shah, K. Evidences for structural basis of altered ascorbate peroxidase activity in cadmium-stressed rice plants exposed to jasmonate (2014), Biometals, 27, 247-263 .
[Zhang 2015] Zhang, M.; Gong, M.; Yang, Y.; Li, X.; Wang, H.; Zou, Z. Improvement on the thermal stability and activity of plant cytosolic ascorbate peroxidase 1 by tailing hyper-acidic fusion partners (2015), Biotechnol. Lett., 37, 891-898 .
[Chen 2015a] Chen, Y.; Cai, J.; Yang, F.; Zhou, B.; Zhou, L. Ascorbate peroxidase from Jatropha curcas enhances salt tolerance in transgenic Arabidopsis (2015), Genet. Mol. Res., 14, 4838-4889 .
[Sukweenadhi 2017] Sukweenadhi, J.; Kim, Y.; Rahimi, S.; Silva, J.; Myagmarjav, D.; Kwon, W.; Yang, D. Overexpression of a cytosolic ascorbate peroxidase from Panax ginseng enhanced salt tolerance in Arabidopsis thaliana (2017), Plant Cell Tissue Organ Cult., 129, 337-350 .
[de Pinto 2013] de Pinto, M.C.; Locato, V.; Sgobba, A.; Romero-Puertas, M.D.; Gadadeta, C.; Delledonne, M.; De Gara, L. S-Nitrosylation of ascorbate peroxidase is part of programmed cell death signaling in tobacco Bright Yellow-2 cells (2013), Plant Physiol., 163, 1766-1775 .
[Li 2016] Li, Z.; Zhang, J.; Li, J.; Li, H.; Zhang, G. The functional and regulatory mechanisms of the Thellungiella salsuginea ascorbate peroxidase 6 (TsAPX6) in response to salinity and water deficit stresses (2016), PLoS ONE, 11, e0154042 .
[Zhang 2013] Zhang, Z.; Zhang, Q.; Wu, J.; Zheng, X.; Zheng, S.; Sun, X.; Qiu, Q.; Lu, T. Gene knockout study reveals that cytosolic ascorbate peroxidase 2(OsAPX2) plays a critical role in growth and reproduction in rice under drought, salt and cold stresses (2013), PLoS ONE, 8, e57472 .
[Chen 2015b] Chen, C.L.; Hu, Y.; Udeshi, N.D.; Lau, T.Y.; Wirtz-Peitz, F.; He, L.; Ting, A.Y.; Carr, S.A.; Perrimon, N. Proteomic mapping in live Drosophila tissues using an engineered ascorbate peroxidase (2015), Proc. Natl. Acad. Sci. USA, 112, 12093-12098 .
[Hugo 2017] Hugo, M.; Martinez, A.; Trujillo, M.; Estrada, D.; Mastrogiovanni, M.; Linares, E.; Augusto, O.; Issoglio, F.; Zeida, A.; Estrin, D.A.; Heijnen, H.F.; Piacenza, L.; Radi, R. Kinetics, subcellular localization, and contribution to parasite virulence of a Trypanosoma cruzi hybrid type A heme peroxidase (TcAPx-CcP) (2017), Proc. Natl. Acad. Sci. USA, 114, E1326-E1335 .
[Cao 2017] Cao, S.; Du, X.; Li, L.; Liu, Y.; Zhang, L.; Pan, X.; Li, Y.; Li, H.; Lu, H. Overexpression of Populus tomentosa cytosolic ascorbate peroxidase enhances abiotic stress tolerance in tobacco plants (2017), Russ. J. Plant Physiol., 64, 224-234 .
[Xiao 2021] Xiao, L.; Jiang, G.; Yan, H.; Lai, H.; Su, X.; Jiang, Y.; Duan, X. Methionine sulfoxide reductase B regulates the activity of ascorbate peroxidase of banana fruit (2021), Antioxidants (Basel), 10, 310 .
[Hartmann 2019] Hartmann, J.; Asch, F. Extraction, storage duration, and storage temperature affect the activity of ascorbate peroxidase, glutathione reductase, and superoxide dismutase in rice tissue (2019), Biology, 8, 70 .
[Liu 2019] Liu, J.X.; Feng, K.; Duan, A.Q.; Li, H.; Yang, Q.Q.; Xu, Z.S.; Xiong, A.S. Isolation, purification and characterization of an ascorbate peroxidase from celery and overexpression of the AgAPX1 gene enhanced ascorbate content and drought tolerance in Arabidopsis (2019), BMC Plant Biol., 19, 488 .
[Onele 2021] Onele, A.; Chasov, A.; Viktorova, L.; Minibayeva, F.; Beckett, R. Characterization and expression analysis of ascorbate peroxidase from the moss Dicranum scoparium during abiotic stresses (2021), Bryologist, 124, 68-84 .
[Denli 2020] Denli, Z.; Dogru, M.; Arabaci, G. Extraction, characterization and inhibition sensitivity of ascorbate peroxidase from kiwano (Cucumis metuliferus) (2020), Fresenius Environ. Bull., 29, 1516-1521 .
[Guo 2020] Guo, K.; Li, Z.; Tian, H.; Du, X.; Liu, Z.; Huang, H.; Wang, P.; Ye, Z.; Zhang, X.; Tu, L. Cytosolic ascorbate peroxidases plays a critical role in photosynthesis by modulating reactive oxygen species level in stomatal guard cell (2020), Front. Plant Sci., 11, 0000 .
[Kaur 2021] Kaur, S.; Prakash, P.; Bak, D.H.; Hong, S.H.; Cho, C.; Chung, M.S.; Kim, J.H.; Lee, S.; Bai, H.W.; Lee, S.Y.; Chung, B.Y.; Lee, S.S. Regulation of dual activity of ascorbate peroxidase 1 from Arabidopsis thaliana by conformational changes and posttranslational modifications (2021), Front. Plant Sci., 12, 678111 .
[Hitomi 2020] Hitomi, S.; Kokabu, S.; Matsumoto, K.; Shoji, Y.; Ujihara, I.; Ono, K. Expression of ascorbate peroxidase derived from Cyanidioschyzon merolae in mammalian cells (2020), In Vivo, 34, 2437-2441 .
[Yadav 2019] Yadav, K.S.; Yadav, P.; Sharma, S.; Khare, S.K. Role of Musa paradisiaca ascorbate peroxidase in the transformation of methyl phenyl sulfide to its sulfoxide (2019), Int. J. Biol. Macromol., 122, 962-968 .
[Li 2021] Li, C.; Liu, Y.; Liu, X.; Mai, K.K.K.; Li, J.; Guo, X.; Zhang, C.; Li, H.; Kang, B.H.; Hwang, I.; Lu, H. Chloroplast thylakoid ascorbate peroxidase PtotAPX plays a key role in chloroplast development by decreasing hydrogen peroxide in Populus tomentosa (2021), J. Exp. Bot., 72, 4333-4354 .
[Turner 2018] Turner, D.D.; Lad, L.; Kwon, H.; Basran, J.; Carr, K.H.; Moody, P.C.E.; Raven, E.L. The role of Ala134 in controlling substrate binding and reactivity in ascorbate peroxidase (2018), J. Inorg. Biochem., 180, 230-234 .
[Ma 2019] Ma, W.; Yang, Y. Cloning, expression and purification of an ascorbate peroxidase gene from Rhus chinensis (2019), J. Plant Biochem. Biotechnol., 28, 223-229 .
[Skodova-Sverakova 2020] Skodova-Sverakova, I.; Zahonova, K.; Buckova, B.; Fuessy, Z.; Yurchenko, V.; Lukes, J. Catalase and ascorbate peroxidase in Euglenozoan protists (2020), Pathogens, 9, 317 .
[Kameoka 2021] Kameoka, T.; Okayasu, T.; Kikuraku, K.; Ogawa, T.; Sawa, Y.; Yamamoto, H.; Ishikawa, T.; Maruta, T. Cooperation of chloroplast ascorbate peroxidases and proton gradient regulation 5 is critical for protecting Arabidopsis plants from photo-oxidative stress (2021), Plant J., 107, 876-892 .
[Chen 2021] Chen, C.; Galon, Y.; Rahmati Ishka, M.; Malihi, S.; Shimanovsky, V.; Twito, S.; Rath, A.; Vatamaniuk, O.K.; Miller, G. Ascrobate peroxidase6 delays the onset of age-dependent leaf senescence (2021), Plant Physiol., 185, 441-456 .
[Li 2020] Li, H.; Liu, J.X.; Wang, Y.; Zhuang, J. The ascorbate peroxidase 1 regulates ascorbic acid metabolism in fresh-cut leaves of tea plant during postharvest storage under light/dark conditions (2020), Plant Sci., 296, 110500 .
[Ma 2021] Ma, Y.; Ren, X.; Liang, C. Exogenous Ca2+ enhances antioxidant defense in rice to simulated acid rain by regulating ascorbate peroxidase and glutathione reductase (2021), Planta, 254, 41 .
[Wu 2019] Wu, B.; Wang, B. Comparative analysis of ascorbate peroxidases (APXs) from selected plants with a special focus on Oryza sativa employing public databases (2019), PLoS ONE, 14, e0226543 .
[Kuo 2020] Kuo, E.Y.; Cai, M.S.; Lee, T.M. Ascorbate peroxidase 4 plays a role in the tolerance of Chlamydomonas reinhardtii to photo-oxidative stress (2020), Sci. Rep., 10, 13287 .